Organism: Homo sapiens
Source: UniProt keyword, keyword

Members (51):
- BRWD1, CCDC39, CCDC40, CCDC65, CCNO, CENPF, CFAP298, CFAP300, CFAP74, CLXN, DAW1, DNAAF1, DNAAF11, DNAAF19, DNAAF2, DNAAF3, DNAAF4, DNAAF5, DNAAF6, DNAH1, DNAH11, DNAH5, DNAH7, DNAH9, DNAI1, DNAI2, DNAJB13, DNAL1, DRC1, FOXJ1, GAS2L2, GAS8, HYDIN, LRRC56, MCIDAS, NEK10, NME5, NME8, ODAD1, ODAD2, ODAD3, ODAD4, RSPH1, RSPH3, RSPH4A, RSPH9, SPAG1, STK36, TP73, TTC12
- ZMYND10

Category: Primary ciliary dyskinesia